U 0126 (part 2 of 7)
Homo sapiens, Comparative Toxicogenomics Database, MeSH C113580

- U 0126 inhibits the reaction [4-(N-methyl-N-nitrosamino)-1-(3-pyridyl)-1-butanone results in increased expression of CDKN1A protein] (PMID 18508827)
- U 0126 inhibits the reaction [Arsenic Trioxide results in increased expression of CDKN1A protein] (PMID 21278055, 25791921)
- U 0126 inhibits the reaction [deoxynivalenol results in decreased degradation of CDKN1A mRNA] (PMID 18006205)
- U 0126 inhibits the reaction [Folic Acid results in increased expression of CDKN1A protein] (PMID 26056802)
- U 0126 inhibits the reaction [Genistein results in increased phosphorylation of CDKN1A protein] (PMID 19038232)
- U 0126 inhibits the reaction [sodium arsenite results in increased expression of CDKN1A protein] (PMID 21642427)
- 2-(1H-indazol-4-yl)-6-(4-methanesulfonylpiperazin-1-ylmethyl)-4-morpholin-4-ylthieno(3,2-d)pyrimidine promotes the reaction [U 0126 results in increased expression of CDKN1B protein] (PMID 22101421)
- [U 0126 co-treated with 2-(1H-indazol-4-yl)-6-(4-methanesulfonylpiperazin-1-ylmethyl)-4-morpholin-4-ylthieno(3,2-d)pyrimidine] results in increased expression of CDKN1B protein (PMID 22101421)
- U 0126 inhibits the reaction [Folic Acid results in increased expression of CDKN1B protein] (PMID 26056802)
- U 0126 promotes the reaction [2-(1H-indazol-4-yl)-6-(4-methanesulfonylpiperazin-1-ylmethyl)-4-morpholin-4-ylthieno(3,2-d)pyrimidine results in increased expression of CDKN1B protein] (PMID 22101421)
- U 0126 inhibits the reaction [arsenite results in decreased expression of CDKN2A protein] (PMID 21040761)
- U 0126 inhibits the reaction [Glucose results in increased localization of and results in increased activity of CEBPA protein] (PMID 24376792)
- U 0126 inhibits the reaction [Glucose results in increased localization of and results in increased activity of CEBPB protein] (PMID 24376792)
- U 0126 inhibits the reaction [Glucose results in increased localization of and results in increased activity of CEBPD protein] (PMID 24376792)
- U 0126 inhibits the reaction [CGP 12177 results in increased activity of CFTR protein] (PMID 15563584)
- U 0126 inhibits the reaction [Dronabinol results in decreased expression of CFTR protein] (PMID 29928919)
- [U 0126 results in decreased activity of MAPK1 protein] inhibits the reaction [sodium arsenite results in decreased expression of CFTR protein] (PMID 16121039)
- [U 0126 results in decreased activity of MAPK3 protein] inhibits the reaction [sodium arsenite results in decreased expression of CFTR protein] (PMID 16121039)
- U 0126 inhibits the reaction [CGA protein results in increased cleavage of SREBF1 protein] (PMID 26125464)
- U 0126 inhibits the reaction [CGA protein results in increased cleavage of SREBF2 protein] (PMID 26125464)
- U 0126 inhibits the reaction [Genistein results in increased phosphorylation of CHEK2 protein] (PMID 19038232)
- U 0126 inhibits the reaction [Acrolein results in increased expression of CLDN1 protein] (PMID 38142011)
- U 0126 inhibits the reaction [1,25-dihydroxyvitamin D results in increased expression of COL1A1 mRNA] (PMID 15331595)
- U 0126 inhibits the reaction [Excitatory Amino Acid Agonists results in increased expression of COL1A1 mRNA] (PMID 28987794)
- U 0126 promotes the reaction [1,25-dihydroxyvitamin D results in increased expression of COL1A1 mRNA] (PMID 15331595)
- U 0126 inhibits the reaction [Excitatory Amino Acid Agonists results in increased expression of COL3A1 mRNA] (PMID 28987794)
- U 0126 affects the reaction [1-Methyl-4-phenylpyridinium affects the expression of COMT mRNA] (PMID 12710931)
- U 0126 affects the reaction [1-Methyl-4-phenylpyridinium affects the expression of COPA mRNA] (PMID 12710931)
- U 0126 inhibits the reaction [tert-Butylhydroperoxide results in increased phosphorylation of CREB1 protein] (PMID 17003459)
- U 0126 inhibits the reaction [Tretinoin results in increased phosphorylation of CREB1 protein] (PMID 16280361)
- U 0126 inhibits the reaction [kaempferol results in increased secretion of CSF2 protein] (PMID 18346843)
- U 0126 inhibits the reaction [Quercetin results in increased secretion of CSF2 protein] (PMID 18346843)
- U 0126 affects the reaction [1-Methyl-4-phenylpyridinium affects the expression of CSNK1A1 mRNA] (PMID 12710931)
- U 0126 affects the reaction [1-Methyl-4-phenylpyridinium affects the expression of CSNK2A2 mRNA] (PMID 12710931)
- CXCL8 inhibits the reaction [U 0126 results in decreased expression of CTSB protein] (PMID 32512068)
- [Asian ginseng co-treated with U 0126] inhibits the reaction [[cadmium sulfate results in increased abundance of Cadmium] which results in increased expression of CXCL8 mRNA] (PMID 36090678)
- U 0126 affects the reaction [CXCL8 protein affects the reaction [[sodium arsenite results in increased abundance of Arsenic] which affects the expression of PCNA protein]] (PMID 33396024)
- U 0126 affects the reaction [Lipopolysaccharides results in increased expression of CXCL8 protein] (PMID 21956143)
- U 0126 inhibits the reaction [Albendazole results in increased secretion of CXCL8 protein] (PMID 20848085)
- U 0126 inhibits the reaction [Allopurinol results in increased expression of CXCL8 mRNA] (PMID 26641773)
- U 0126 inhibits the reaction [bisphenol A results in decreased expression of CXCL8 protein] (PMID 28736254)
- U 0126 inhibits the reaction [bisphenol S results in increased secretion of CXCL8 protein] (PMID 34270681)
- U 0126 inhibits the reaction [Cadmium Chloride results in increased expression of CXCL8 mRNA] (PMID 28288823)
- U 0126 inhibits the reaction [Cadmium Chloride results in increased secretion of CXCL8 protein] (PMID 28288823)
- U 0126 inhibits the reaction [[cadmium sulfate results in increased abundance of Cadmium] which results in increased expression of CXCL8 mRNA] (PMID 36090678)
- U 0126 inhibits the reaction [cadmium sulfate results in increased expression of CXCL8 mRNA] (PMID 22094458)
- U 0126 inhibits the reaction [cadmium sulfate results in increased secretion of CXCL8 protein] (PMID 22094458, 22142850)
- U 0126 inhibits the reaction [chromium hexavalent ion results in increased expression of CXCL8 mRNA] (PMID 23748240)
- U 0126 inhibits the reaction [CXCL8 protein promotes the reaction [[sodium arsenite results in increased abundance of Arsenic] which results in increased expression of SNAI1 mRNA]] (PMID 33396024)
- U 0126 inhibits the reaction [CXCL8 protein promotes the reaction [[sodium arsenite results in increased abundance of Arsenic] which results in increased expression of SNAI1 protein]] (PMID 33396024)
- U 0126 inhibits the reaction [CXCL8 protein promotes the reaction [[sodium arsenite results in increased abundance of Arsenic] which results in increased expression of SNAI2 mRNA]] (PMID 33396024)
- U 0126 inhibits the reaction [CXCL8 protein promotes the reaction [[sodium arsenite results in increased abundance of Arsenic] which results in increased expression of SNAI2 protein]] (PMID 33396024)
- U 0126 inhibits the reaction [CXCL8 protein promotes the reaction [[sodium arsenite results in increased abundance of Arsenic] which results in increased expression of TWIST1 mRNA]] (PMID 33396024)
- U 0126 inhibits the reaction [CXCL8 protein promotes the reaction [[sodium arsenite results in increased abundance of Arsenic] which results in increased expression of TWIST1 protein]] (PMID 33396024)
- U 0126 inhibits the reaction [CXCL8 protein promotes the reaction [[sodium arsenite results in increased abundance of Arsenic] which results in increased expression of VIM mRNA]] (PMID 33396024)
- U 0126 inhibits the reaction [CXCL8 protein promotes the reaction [[sodium arsenite results in increased abundance of Arsenic] which results in increased expression of VIM protein]] (PMID 33396024)
- U 0126 inhibits the reaction [ERBB2 protein promotes the reaction [[sodium arsenite results in increased abundance of Arsenic] which results in increased expression of CXCL8 mRNA]] (PMID 33396024)
- U 0126 inhibits the reaction [ERBB2 protein promotes the reaction [[sodium arsenite results in increased abundance of Arsenic] which results in increased secretion of CXCL8 protein]] (PMID 33396024)
- U 0126 inhibits the reaction [Fenbendazole results in increased secretion of CXCL8 protein] (PMID 20848085)
- U 0126 inhibits the reaction [hyperforin results in increased expression of CXCL8 mRNA] (PMID 15622447)
- U 0126 inhibits the reaction [hyperforin results in increased secretion of CXCL8 protein] (PMID 15622447)
- U 0126 inhibits the reaction [IL17A protein results in increased expression of CXCL8 protein] (PMID 12016129)
- U 0126 inhibits the reaction [lipopolysaccharide, E coli O55-B5 results in increased expression of CXCL8 mRNA] (PMID 21777978)
- U 0126 inhibits the reaction [Mebendazole results in increased secretion of CXCL8 protein] (PMID 20848085)
- U 0126 inhibits the reaction [Neurotensin results in increased expression of CXCL8 mRNA] (PMID 17000667)
- U 0126 inhibits the reaction [nickel subsulfide results in increased expression of CXCL8 mRNA] (PMID 11978798)
- U 0126 inhibits the reaction [Nicotine promotes the reaction [IL1B protein results in increased expression of CXCL8 protein]] (PMID 22119045)
- U 0126 inhibits the reaction [oxibendazole results in increased secretion of CXCL8 protein] (PMID 20848085)
- U 0126 inhibits the reaction [[sodium arsenite results in increased abundance of Arsenic] which results in increased expression of CXCL8 mRNA] (PMID 33396024)
- U 0126 inhibits the reaction [[sodium arsenite results in increased abundance of Arsenic] which results in increased secretion of CXCL8 protein] (PMID 33396024)
- U 0126 inhibits the reaction [sodium arsenite results in increased expression of CXCL8 mRNA] (PMID 22354777)
- U 0126 inhibits the reaction [Terbinafine results in increased expression of CXCL8 protein] (PMID 20816994)
- U 0126 inhibits the reaction [Tobacco Smoke Pollution analog results in increased secretion of CXCL8 protein] (PMID 22363678)
- U 0126 inhibits the reaction [Tobacco Smoke Pollution results in increased secretion of CXCL8 protein] (PMID 22048642)
- U 0126 inhibits the reaction [4-vinyl-2,6-dimethoxyphenol results in increased expression of CYCS protein] (PMID 30653946)
- U 0126 promotes the reaction [Arsenic Trioxide affects the localization of CYCS protein] (PMID 16972261)
- [U 0126 results in increased expression of CYLD protein] which results in increased expression of NFKBIA protein (PMID 21109933)
- U 0126 inhibits the reaction [bisphenol A results in decreased expression of CYP11A1 mRNA] (PMID 29228121)
- U 0126 inhibits the reaction [bisphenol A results in decreased expression of CYP19A1 mRNA] (PMID 29228121)
- U 0126 inhibits the reaction [Estradiol results in increased expression of CYP19A1 mRNA alternative form] (PMID 18462857)
- U 0126 inhibits the reaction [LHB protein results in decreased expression of CYP19A1 mRNA] (PMID 23071612)
- U 0126 inhibits the reaction [MAPK3 results in increased expression of CYP19A1 protein] (PMID 18462857)
- U 0126 inhibits the reaction [Tetrachlorodibenzodioxin results in increased stability of CYP19A1 mRNA] (PMID 19962423)
- U 0126 inhibits the reaction [Benzo(a)pyrene results in increased expression of CYP1A1 protein] (PMID 29545172, 33393179)
- U 0126 promotes the reaction [Tetrachlorodibenzodioxin results in increased expression of CYP1A1 mRNA] (PMID 15019843)
- U 0126 inhibits the reaction [indeno(1,2,3-cd)pyrene results in increased expression of CYP1B1 protein] (PMID 35687267)
- U 0126 inhibits the reaction [1,25-dihydroxyvitamin D results in increased expression of CYP24A1 mRNA] (PMID 15331595)
- U 0126 inhibits the reaction [Calcitriol promotes the reaction [NCOR2 protein binds to CYP24A1 mRNA]] (PMID 20371703)
- U 0126 inhibits the reaction [Calcitriol promotes the reaction [VDR protein binds to CYP24A1 mRNA]] (PMID 20371703)
- U 0126 inhibits the reaction [lithocholic acid acetate promotes the reaction [NCOR1 protein binds to CYP24A1 mRNA]] (PMID 20371703)
- U 0126 inhibits the reaction [lithocholic acid acetate promotes the reaction [VDR protein binds to CYP24A1 mRNA]] (PMID 20371703)
- U 0126 promotes the reaction [1,25-dihydroxyvitamin D results in increased expression of CYP24A1 mRNA] (PMID 15331595)
- U 0126 inhibits the reaction [Ethanol results in increased expression of CYP2A6 mRNA] (PMID 22530035)
- U 0126 inhibits the reaction [Ethanol results in increased expression of CYP2A6 protein] (PMID 22530035)
- U 0126 inhibits the reaction [Ethanol results in increased expression of CYP2E1 mRNA] (PMID 28385499)
- U 0126 inhibits the reaction [Ethanol results in increased expression of CYP2E1 protein] (PMID 28385499)
- Dactinomycin inhibits the reaction [U 0126 results in increased expression of CYP3A4 mRNA] (PMID 24819614)
- Ketoconazole inhibits the reaction [U 0126 affects the activity of CYP3A4 protein] (PMID 24819614)
- Dactinomycin inhibits the reaction [U 0126 results in increased expression of CYP3A5 mRNA] (PMID 24819614)
- Dactinomycin inhibits the reaction [U 0126 results in increased expression of CYP3A7 mRNA] (PMID 24819614)
- U 0126 inhibits the reaction [CYP4Z1 protein results in increased expression of TIMP2 mRNA] (PMID 22841774)
- U 0126 inhibits the reaction [CYP4Z1 protein results in increased expression of VEGFA mRNA] (PMID 22841774)
- U 0126 inhibits the reaction [Calcitriol inhibits the reaction [HNF4A protein binds to CYP7A1 mRNA]] (PMID 20371703)
- U 0126 inhibits the reaction [Calcitriol inhibits the reaction [PPARGC1A protein binds to CYP7A1 mRNA]] (PMID 20371703)
- U 0126 inhibits the reaction [Calcitriol promotes the reaction [NCOR1 protein binds to CYP7A1 mRNA]] (PMID 20371703)
- U 0126 inhibits the reaction [Calcitriol promotes the reaction [NCOR2 protein binds to CYP7A1 mRNA]] (PMID 20371703)
- U 0126 inhibits the reaction [Calcitriol promotes the reaction [RXRA protein binds to CYP7A1 mRNA]] (PMID 20371703)
- U 0126 inhibits the reaction [Calcitriol promotes the reaction [VDR protein binds to CYP7A1 mRNA]] (PMID 20371703)
- U 0126 inhibits the reaction [Calcitriol results in decreased expression of CYP7A1 mRNA] (PMID 20371703)
- U 0126 inhibits the reaction [lithocholic acid acetate results in decreased expression of CYP7A1 mRNA] (PMID 20371703)
- U 0126 inhibits the reaction [sodium arsenite results in decreased expression of DAPK1 protein] (PMID 19577553)
- U 0126 inhibits the reaction [[epigallocatechin gallate co-treated with Celecoxib] results in increased expression of DDIT3 mRNA] (PMID 16463383)
- U 0126 inhibits the reaction [[epigallocatechin gallate co-treated with Celecoxib] results in increased expression of DDIT3 protein] (PMID 16463383)
- U 0126 inhibits the reaction [honokiol results in increased expression of DDIT3 protein] (PMID 33550458)
- U 0126 inhibits the reaction [Indomethacin results in increased expression of DDIT3 protein] (PMID 17341418)
- U 0126 inhibits the reaction [[Antimony Potassium Tartrate results in increased abundance of antimonite] which results in decreased expression of DSC1 mRNA] (PMID 32076005)
- U 0126 inhibits the reaction [[sodium arsenite results in increased abundance of arsenite] which results in decreased expression of DSC1 mRNA] (PMID 32076005)
- U 0126 promotes the reaction [2-tert-butyl-9-fluoro-3,6-dihydro-7H-benz(h)imidazo(4,5-f)isoquinoline-7-one inhibits the reaction [OSM protein results in decreased expression of DSC1 protein]] (PMID 32076005)
- U 0126 inhibits the reaction [[Antimony Potassium Tartrate results in increased abundance of antimonite] which results in decreased expression of DSG1 mRNA] (PMID 32076005)
- U 0126 inhibits the reaction [[sodium arsenite results in increased abundance of arsenite] which results in decreased expression of DSG1 mRNA] (PMID 32076005)
- U 0126 promotes the reaction [2-tert-butyl-9-fluoro-3,6-dihydro-7H-benz(h)imidazo(4,5-f)isoquinoline-7-one inhibits the reaction [OSM protein results in decreased expression of DSG1 protein]] (PMID 32076005)
- U 0126 inhibits the reaction [indeno(1,2,3-cd)pyrene results in increased expression of E2F1 protein] (PMID 35687267)
- U 0126 inhibits the reaction [Glucose results in increased expression of EDN1 mRNA] (PMID 24376792)
- U 0126 inhibits the reaction [arsenite results in increased expression of and results in increased secretion of EGF protein] (PMID 36343453)
- U 0126 inhibits the reaction [EGF promotes the reaction [TGFB1 results in decreased susceptibility to Cisplatin]] (PMID 21613822)
- U 0126 inhibits the reaction [EGF promotes the reaction [TGFB1 results in decreased susceptibility to Gemcitabine]] (PMID 21613822)
- U 0126 inhibits the reaction [EGF protein results in increased activity of ELK1 protein] (PMID 30364229)
- U 0126 inhibits the reaction [EGF protein results in increased expression of MMP9 protein] (PMID 27087131, 27634460)
- U 0126 inhibits the reaction [EGF protein results in increased phosphorylation of ELK1 protein] (PMID 25625231)
- U 0126 inhibits the reaction [EGF protein results in increased phosphorylation of JUN protein] (PMID 27087131, 27634460)
- U 0126 inhibits the reaction [EGF protein results in increased phosphorylation of MAPK1 protein] (PMID 12566304, 24758408, 26109002)
- U 0126 inhibits the reaction [EGF protein results in increased phosphorylation of MAPK3 protein] (PMID 12566304, 24758408, 26109002)
- U 0126 inhibits the reaction [EGF protein results in increased phosphorylation of PTK2 protein] (PMID 26109002)
- U 0126 inhibits the reaction [EGF protein results in increased phosphorylation of RELA protein] (PMID 27087131)
- U 0126 inhibits the reaction [EGFR protein promotes the reaction [EGF protein results in increased phosphorylation of MAPK1 protein]] (PMID 24758408)
- U 0126 inhibits the reaction [EGFR protein promotes the reaction [EGF protein results in increased phosphorylation of MAPK3 protein]] (PMID 24758408)
- U 0126 inhibits the reaction [methoxyacetic acid promotes the reaction [EGF protein results in increased activity of ELK1 protein]] (PMID 15103026)
- U 0126 inhibits the reaction [Progesterone promotes the reaction [EGF protein results in increased phosphorylation of MAPK1 protein]] (PMID 16175315)
- U 0126 inhibits the reaction [Progesterone promotes the reaction [EGF protein results in increased phosphorylation of MAPK3 protein]] (PMID 16175315)
- U 0126 inhibits the reaction [Valproic Acid promotes the reaction [EGF protein results in increased activity of ELK1 protein]] (PMID 15103026)
- U 0126 inhibits the reaction [EGFR protein mutant form results in increased expression of FOXG1 mRNA] (PMID 26455392)
- U 0126 inhibits the reaction [EGFR protein mutant form results in increased expression of FOXG1 protein] (PMID 26455392)
- U 0126 inhibits the reaction [EGFR protein mutant form results in increased expression of SOX9 mRNA] (PMID 26455392)
- U 0126 inhibits the reaction [EGFR protein mutant form results in increased expression of SOX9 protein] (PMID 26455392)
- U 0126 inhibits the reaction [NTS protein results in increased phosphorylation of and results in increased activity of EGFR protein] (PMID 15177934)
- U 0126 inhibits the reaction [Citrinin results in increased expression of EGR1 protein] (PMID 19361540)
- U 0126 inhibits the reaction [Curcumin results in increased expression of EGR1 protein] (PMID 18316600)
- U 0126 inhibits the reaction [Silicon Dioxide results in increased expression of EGR1 mRNA] (PMID 23874821)
- U 0126 inhibits the reaction [Silicon Dioxide results in increased expression of EGR1 protein] (PMID 23874821)
- U 0126 inhibits the reaction [sodium arsenite results in increased expression of EGR1 mRNA] (PMID 22354777)
- U 0126 inhibits the reaction [sulindac sulfide results in increased expression of EGR1 mRNA] (PMID 17599376)
- [2-(1H-indazol-4-yl)-6-(4-methanesulfonylpiperazin-1-ylmethyl)-4-morpholin-4-ylthieno(3,2-d)pyrimidine co-treated with U 0126] results in decreased phosphorylation of EIF4B protein (PMID 22101421)
- U 0126 inhibits the reaction [Arsenic Trioxide results in increased phosphorylation of and results in increased activity of EIF4E protein] (PMID 18299328)
- U 0126 inhibits the reaction [arsenite results in increased phosphorylation of EIF4E protein] (PMID 12781867)
- U 0126 inhibits the reaction [Tetradecanoylphorbol Acetate results in increased phosphorylation of EIF4E protein] (PMID 12781867)
- U 0126 inhibits the reaction [Tetradecanoylphorbol Acetate results in increased phosphorylation of EIF4G1 protein] (PMID 12781867)
- U 0126 inhibits the reaction [Tetrachlorodibenzodioxin results in increased expression of ELAVL1 protein] (PMID 19962423)
- U 0126 affects the reaction [1-Methyl-4-phenylpyridinium affects the expression of ELAVL4 mRNA] (PMID 12710931)
- U 0126 inhibits the reaction [Butyric Acid results in increased activity of ELK1 protein] (PMID 15103026)
- U 0126 inhibits the reaction [Curcumin results in increased phosphorylation of ELK1 protein] (PMID 18316600)
- U 0126 inhibits the reaction [methoxyacetic acid results in increased activity of ELK1 protein] (PMID 15103026)
- U 0126 inhibits the reaction [sodium arsenite results in increased phosphorylation of ELK1 protein] (PMID 21642427)
- U 0126 inhibits the reaction [sulindac sulfide results in increased phosphorylation of and results in increased activity of ELK1 protein] (PMID 17599376)
- U 0126 inhibits the reaction [trichostatin A results in increased activity of ELK1 protein] (PMID 15103026)
- U 0126 inhibits the reaction [Valproic Acid results in increased activity of ELK1 protein] (PMID 15103026)
- U 0126 affects the reaction [1-Methyl-4-phenylpyridinium affects the expression of EPS8 mRNA] (PMID 12710931)
- U 0126 inhibits the reaction [ERBB2 protein affects the reaction [sodium arsenite results in increased expression of PCNA protein]] (PMID 32890875)
- U 0126 inhibits the reaction [ERBB2 protein affects the reaction [sodium arsenite results in increased expression of PTGS2 protein]] (PMID 32890875)
- U 0126 inhibits the reaction [ERBB2 protein affects the reaction [sodium arsenite results in increased expression of VEGFA protein]] (PMID 32890875)
- U 0126 inhibits the reaction [Dinoprostone results in increased expression of EREG mRNA] (PMID 16888076)
- U 0126 inhibits the reaction [Estradiol results in increased phosphorylation of ESR1 protein] (PMID 31614463)
- U 0126 promotes the reaction [NCOR2 protein binds to ESR1 protein] (PMID 20406620)
- [U 0126 promotes the reaction [NCOR2 protein binds to ESR1 protein]] which results in decreased activity of ESR1 protein (PMID 20406620)
- U 0126 promotes the reaction [sodium arsenite results in decreased expression of ESR1 protein] (PMID 25728338)
- U 0126 inhibits the reaction [cyanoginosin LR results in increased phosphorylation of EZR protein] (PMID 24677693)
- U 0126 inhibits the reaction [Asbestos, Crocidolite results in increased expression of F3 mRNA] (PMID 15371228)
- U 0126 inhibits the reaction [Particulate Matter results in increased expression of F3 mRNA] (PMID 25858758)
- U 0126 promotes the reaction [Emodin results in increased expression of FAS protein] (PMID 27032576)
- U 0126 promotes the reaction [Emodin results in increased expression of FASLG protein] (PMID 27032576)
- FGF1 protein inhibits the reaction [U 0126 results in decreased phosphorylation of and results in decreased activity of MAPK1 protein] (PMID 15231676)
- FGF1 protein inhibits the reaction [U 0126 results in decreased phosphorylation of and results in decreased activity of MAPK3 protein] (PMID 15231676)
- U 0126 inhibits the reaction [FGF10 protein results in increased phosphorylation of MAPK1 protein] (PMID 12574212)
- U 0126 inhibits the reaction [FGF10 protein results in increased phosphorylation of MAPK3 protein] (PMID 12574212)
- U 0126 inhibits the reaction [FGF2 protein results in increased expression of NRP1 mRNA] (PMID 16289960)
- U 0126 inhibits the reaction [FGF7 protein results in increased phosphorylation of MAPK1 protein] (PMID 12574212)
- U 0126 inhibits the reaction [FGF7 protein results in increased phosphorylation of MAPK3 protein] (PMID 12574212)
- U 0126 inhibits the reaction [sodium arsenite results in decreased expression of FHIT protein] (PMID 23618899)
- U 0126 inhibits the reaction [[Antimony Potassium Tartrate results in increased abundance of antimonite] which results in decreased expression of FLG mRNA] (PMID 32076005)
- U 0126 inhibits the reaction [[sodium arsenite results in increased abundance of arsenite] which results in decreased expression of FLG mRNA] (PMID 32076005)
- U 0126 promotes the reaction [2-tert-butyl-9-fluoro-3,6-dihydro-7H-benz(h)imidazo(4,5-f)isoquinoline-7-one inhibits the reaction [OSM protein results in decreased expression of FLG protein]] (PMID 32076005)
- U 0126 inhibits the reaction [TNF protein results in increased expression of and results in increased secretion of FN1 protein] (PMID 16632126)
- U 0126 inhibits the reaction [TNF protein results in increased expression of FN1 mRNA] (PMID 16632126)
- [Asian ginseng co-treated with U 0126] inhibits the reaction [[cadmium sulfate results in increased abundance of Cadmium] which results in increased expression of FOS mRNA] (PMID 36090678)
- U 0126 inhibits the reaction [Arsenic Trioxide results in increased expression of and results in increased phosphorylation of FOS protein] (PMID 18822310)
- U 0126 inhibits the reaction [Arsenic Trioxide results in increased expression of FOS mRNA] (PMID 18822310)
- U 0126 inhibits the reaction [Arsenic Trioxide results in increased expression of FOS protein] (PMID 25791921)
- U 0126 inhibits the reaction [Cadmium Chloride results in increased phosphorylation of and results in increased expression of FOS protein] (PMID 21219922)
- U 0126 inhibits the reaction [[cadmium sulfate results in increased abundance of Cadmium] which results in increased expression of FOS mRNA] (PMID 36090678)
- U 0126 inhibits the reaction [Citrinin results in increased expression of FOS protein] (PMID 19361540)
- U 0126 inhibits the reaction [Dieldrin results in increased expression of FOS mRNA] (PMID 31068361)
- U 0126 inhibits the reaction [palytoxin results in increased expression of FOS mRNA] (PMID 19716839)
- U 0126 inhibits the reaction [sodium arsenite results in increased expression of FOS mRNA] (PMID 12547826, 22354777)
- [U 0126 results in decreased activity of [MAPK1 protein co-treated with MAPK3 protein]] inhibits the reaction [Nicotine results in increased expression of FOS protein] (PMID 17003101)
- U 0126 inhibits the reaction [Mechlorethamine results in increased expression of FOSB protein] (PMID 31639410)
- U 0126 inhibits the reaction [Mechlorethamine results in increased expression of FOSL1 protein] (PMID 31639410)
- U 0126 inhibits the reaction [Lipopolysaccharides inhibits the reaction [FSHB protein results in increased abundance of Progesterone]] (PMID 19336472)
- U 0126 inhibits the reaction [Citrinin results in increased expression of GADD45B mRNA] (PMID 19361540)
- U 0126 inhibits the reaction [Nicotine results in increased expression of GATA2 mRNA] (PMID 18450646)
- U 0126 inhibits the reaction [Nicotine results in increased expression of GATA2 protein] (PMID 18450646)
- U 0126 inhibits the reaction [Tobacco Smoke Pollution results in increased expression of GATA2 mRNA] (PMID 18450646)
